MIR605 (Homo sapiens): relations recorded in Comparative Toxicogenomics Database
Pathway Commons computed the links between genes from records about chemicals. Many just mean that two genes share a chemical or a treatment in the cited papers.

MIR605 has its expression controlled by TP53 [PMID 21292642].
MIR605 is affected by asbestos [PMID 21563230]; decabromodiphenyl ether [PMID 34166751]; paracetamol [PMID 25092309]; sodium arsenite.